BCL11A (BCL11 transcription factor A)
Homo sapiens, TRRUST v2

Content: regulatory links found by sentence-based text mining and checked by hand

Activated targets (1):
- GATA1 (GATA binding protein 1): PMID 23071749, 20542454
